Cdyl2: innate immunity interactions
Curated in InnateDB. Organism: Mus musculus.

- Stat4 interacts with Cdyl2 (transcriptional regulation; Cdyl2 dna). chromatin immunoprecipitation array, CD4-positive helper T cell, PMID 19710469